MNXR186828: reaction in the MetaNetX namespace

Reaction: S-ethyl-L-cysteine = ethanethiol + 2-aminoprop-2-enoate
Mass and charge balanced.

The same reaction in each source database:
- MetaCyc RXN-19561: S-ethyl-L-cysteine => 2-aminoprop-2-enoate + ethanethiol
- Rhea 64784: S-ethyl-L-cysteine = ethanethiol + 2-aminoprop-2-enoate
- ModelSEED rxn46357: 3-(Ethylthio)alanine = Dehydroalanine + ethanethiol
